Reaction: compound 0287983 (MNXM164885) + hydroxylamine (MNXM730229) = Leucinoylhydroxamic acid (MNXM168222) + NH4(+) (MNXM729302)
Not balanced or not checked.
Compounds:
- compound 0287983 (MNXM164885; envipathM:650babc9-9d68-4b73-9332-11972ca26f7b/compound/3e953cc8-6ec3-46cf-bb56-871ea5f3a80f), C6H14N2O, charge 0, SMILES CC(C)CC(N)C(N)=O
- hydroxylamine (MNXM730229; chebi:15429), H3NO, charge 0, SMILES [H]ON([H])[H]
- Leucinoylhydroxamic acid (MNXM168222; sabiorkM:24937)
- NH4(+) (MNXM729302; chebi:28938), H4N, charge 1, SMILES [H][N+]([H])([H])[H]

The same reaction in each source database:
- SABIO-RK: Hydroxylamine + Leucinamide = NH3 + Leucinoylhydroxamic acid

Names: amidase
EC numbers: 3.5.1.4 (amidase)
Source identifiers: SABIO-RK 10083
MetaNetX MNXR129425
